KSHV vFLIP to NFKB signaling pathway
KEGG network element N00171, Homo sapiens
Type: Pathogen

Definition:
vFLIP -> IKK -> NFKBIA -> NFKB

Steps:
(1) vFLIP activates IKK (CHUK+IKBKB+IKBKG).
(2) IKK acts upstream of NFKBIA.
(3) NFKBIA acts upstream of NFKB (NFKB1+RELA).

Perturbants:
  K21662 (vFLIP)  vFLIP; KSHV FLICE inhibitory protein

Genes:
  CHUK; conserved helix-loop-helix ubiquitous kinase (GeneID 1147)
  IKBKB; inhibitor of nuclear factor kappa B kinase subunit beta (GeneID 3551)
  IKBKG; inhibitor of nuclear factor kappa B kinase subunit gamma (GeneID 8517)
  NFKBIA; NFKB inhibitor alpha (GeneID 4792)
  NFKB1; nuclear factor kappa B subunit 1 (GeneID 4790)
  RELA; RELA proto-oncogene, NF-kB subunit (GeneID 5970)

Network maps:
  TNF signaling (nt06516)
  TNF signaling (cancer) (nt06223)
  Kaposi sarcoma-associated herpesvirus (KSHV) (nt06164)

Pathways:
  Kaposi sarcoma-associated herpesvirus infection (hsa05167)

Diseases:
  Kaposi sarcoma (H00041)

References:
  Chaudhary PM et al. Modulation of the NF-kappa B pathway by virally encoded death effector domains-containing proteins. Oncogene 18:5738-46 (1999) doi:10.1038/sj.onc.1202976
  Field N et al. KSHV vFLIP binds to IKK-gamma to activate IKK. J Cell Sci 116:3721-8 (2003) doi:10.1242/jcs.00691
  Liu L et al. The human herpes virus 8-encoded viral FLICE inhibitory protein physically associates with and persistently activates the Ikappa B kinase complex. J Biol Chem 277:13745-51 (2002) doi:10.1074/jbc.M110480200
  Schulz TF. Kaposi's sarcoma-associated herpesvirus (human herpesvirus 8): epidemiology and pathogenesis. J Antimicrob Chemother 45 Suppl T3:15-27 (2000) doi:10.1093/jac/45.suppl_4.15
